Organism: Homo sapiens

Complexes listed under this subunit:
- [this subunit] x2 [PDB; PDB:2qyk, PDB:3i8v, PDB:3tvx]

Subunit: PDE4A